Organism: Mus musculus

Ligands in cell-cell communication lists:
1. F8 (Coagulation factor VIII): listed by Baccin 2020, Cain 2020, ConnectomeDB2025, LIANA mouse consensus, OmniPath ligrecextra, Skelly 2018; inferred from the human pair; secreted ligand; curators' verdict: not expressed; PMID 15946216, 34407556
2. Hp (Haptoglobin): listed by Cain 2020, LIANA mouse consensus, OmniPath ligrecextra, Skelly 2018; PMID 32196115
3. Adipoq (Adiponectin): listed by LIANA mouse consensus

Receptor: Asgr2
Protein name: Asialoglycoprotein receptor 2